Caption: Working model for DR6/p75NTR receptor complex signaling in cortical neurons. In the presence of NTs, p75NTR binds NTs and Trk to promote cortical neuron survival via the AKT (also known as Protein Kinase B) pathway. In the absence of NTs, p75NTR binds Aβ and DR6 to form a receptor complex, which activates the caspase 3 apoptotic signaling pathway via a cytoplasmic death domain oligomeric complex. In Alzheimer's disease, various factors might switch p75NTRsignaling from pro-survival to pro-death, including the increased level of Aβ, upregulation of DR6 and p75NTR, and decreased expression of Trk
Paper: A DR6/p75NTR complex is responsible for β-amyloid-induced cortical neuron death. Y Hu, et al. Cell Death Dis. 2013 Apr;4(4):e579. PMC3641333, F5
Pathway figure: Working model for DR6/p75NTR receptor complex signaling in cortical neurons
